CYP2C9 (Homo sapiens): relations recorded in Recon X
Pathway Commons derived these pairs by rule from the database's reactions. Any PMIDs belong to those reactions, and may not test the pair.

CYP2C9 catalyses a step that follows the step catalysed by ACSL1 [PMID 9694844, 9784915]; ACSL3 [PMID 9694844, 9784915]; ACSL4 [PMID 9694844, 9784915]; ACSL5 [PMID 9694844, 9784915]; EPHX1; HSD17B2 [PMID 8099587, 9380738]; HSD17B7 [PMID 9380738, 12732193]; SLC27A2 [PMID 9694844, 9784915]; STS [PMID 2668275, 6957717, 10337002, 12038704].
CYP2C9 catalyses a step that precedes the step catalysed by ACSL1 [PMID 9694844, 9784915]; ACSL3 [PMID 9694844, 9784915]; ACSL4 [PMID 9694844, 9784915]; ACSL5 [PMID 9694844, 9784915]; EPHX1 [PMID 10729206]; SLC27A2 [PMID 9694844, 9784915].
CYP2C9 controls consumption of (+)-alpha-pinene [PMID 11950794, 11996015]; 17beta-estradiol [PMID 9380738]; arachidonate [PMID 7625847, 8631948, 8651708, 9435160, 9866708, 14660610 and 2 more]; benzo[a]pyrene; dibenzo[a,l]pyrene; estrone [PMID 10337002, 12038704]; limonene [PMID 11950794, 11996015]; tolbutamide [PMID 2025243, 2827463, 3032244, 9004453, 9110362, 9170147 and 29 more].
CYP2C9 controls production of (-)-trans-carveol [PMID 11950794, 11996015]; 11,12-EET [PMID 8651708]; 14,15-EET [PMID 7625847, 8631948, 8651708, 9866708, 15258110]; 16alpha-hydroxyestrone [PMID 10337002, 12038704]; 2-hydroxy-17beta-estradiol [PMID 9380738]; 5,6-EET [PMID 8651708]; 8,9-EET [PMID 7625847, 8631948, 8651708, 9866708, 15258110]; FAD [PMID 8651708]; alpha-pinene oxide [PMID 11950794, 11996015]; perillyl alcohol [PMID 11950794, 11996015].